S-adenosyl-L-methionine biosynthesis in Staphylococcus aureus (strain Mu3 / ATCC 700698)

Class: Amino-acid biosynthesis

Sub-pathway: S-adenosyl-L-methionine from L-methionine
Step 1 of 1: S-adenosylmethionine synthase, gene metK (SAHV_1775), UniProt A7X3N2, EC 2.5.1.6
  L-methionine + ATP + H2O = S-adenosyl-L-methionine + phosphate + diphosphate [RHEA:21080]
  Cofactors: Mg(2+), K(+)
  Location: Cytoplasm
  Evidence for the pathway: by sequence model
